A compound

Properties:
Formula: C8H8F3N3O4S2
Exact mass: 330.9908
Mol weight: 331.30

Name of this compound: Hydroflumethiazide
KEGG compound C07763

Comment:
Same as: D00654

Cross-references:
CAS: 135-09-1
PubChem: 9965
PDB-CCD: HFZ[PDBj]
NIKKAJI: J2.529A
